Integrated metabolic pathway map illustrating fold changes in key metabolites following Alpha-cypermethrin exposure
Metabolic Disruptions in Zebrafish Induced by α-Cypermethrin: A Targeted Metabolomics Study. Hang-Ji Ok, et al. Toxics. 2025 Jul;13(7). PMC12300848, F4

Integrated metabolic pathway map illustrating fold changes in key metabolites following α-cypermethrin exposure. Bar plots represent log2 fold changes relative to the control group at 24 h (purple) and 48 h (blue), with asterisks indicating statistical significance (* p < 0.05; ** p < 0.01; *** p < 0.001)
